EC 3.1.27.5: pancreatic ribonuclease (BRENDA)
Reaction: endonucleolytic cleavage to nucleoside 3'-phosphates and 3'-phosphooligonucleotides ending in Cp or Up with 2',3'-cyclic phosphate intermediates
Class: Hydrolases > Acting on ester bonds > Endoribonucleases producing 3'-phosphomonoesters
Synonyms: alkaline ribonuclease, bovine pancreatic ribonuclease A, bovine seminal RNase, BS-RNase, Ceratitis capitata alkaline ribonuclease, EC 2.7.7.16, EC 3.1.4.22, EC-RNase, Ecp, eosinophil cationic protein, Eosinophil-derived neurotoxin, gene S glycoproteins, gene S locus-specific glycoproteins, glycoproteins, gene S locus-specific, glycoproteins, S-genotype-asssocd, glycoproteins, SLSG, glycoproteins, specific or class, gene S, glycoproteins, specific or class, SLSG (gene S locus-specific glycoprotein), HP-RNase, HPR, More, nuclease, ribo-, onconase, pancreas ribonuclease A, pancreatic ribonuclease, pancreatic ribonuclease 1, pancreatic ribonuclease A, pancreatic RNase, PE5, ranpirnase, ribonuclease, ribonuclease A, ribonuclease I, Ribonuclease US, ribonuclease W1, ribonucleate 3'-pyrimidino-oligonucleotidohydrolase, ribonucleic phosphatase, RL1, RNase, RNase 1, RNase 2, RNase 3, RNase 4, RNase 5, RNase A, RNase A2, RNase I, RNase ZF-3e, RNase-A, RNase1, RNase9, RnaseA, S-RNase, seminal ribonuclease, Seminal RNase, SLSG glycoproteins, type I RNase A, type II RNase A